EC 5.1.1.21: isoleucine 2-epimerase

Reaction catalysed:
- L-isoleucine = D-allo-isoleucine
Other names: BCAA racemase
Comments:
- The enzyme, characterized from the bacterium Lactobacillus buchneri, specifically catalyzes racemization of nonpolar amino acids at the C-2 position.
Class: Isomerases (EC 5.-.-.-) > Racemases and epimerases (EC 5.1.-.-) > Acting on amino acids and derivatives (EC 5.1.1.-)
Rhea reactions: L-isoleucine = D-allo-isoleucine (RHEA:45560)
Cofactors recorded on its proteins: pyridoxal 5'-phosphate (1)

Swiss-Prot proteins (4 in 3 organisms):
- Bombina orientalis (Oriental fire-bellied toad): Q58PK4
- Bombina variegata (Yellow-bellied toad): Q58PK5, Q58PK6
- Lentilactobacillus buchneri (Lactobacillus buchneri): M1GRN3
